Enzyme: L-methionine (R)-S-oxide reductase
EC 1.8.4.14
Class: Oxidoreductases > Acting on a sulfur group of donors > With a disulfide as acceptor
Systematic name: L-methionine:thioredoxin-disulfide S-oxidoreductase [L-methionine (R)-S-oxide-forming]
Also called: fRMsr; FRMsr; free met-R-(o) reductase; free-methionine (R)-S-oxide reductase

Reaction:
* L-methionine + thioredoxin disulfide + H2O = L-methionine (R)-S-oxide + thioredoxin

Reactions in KEGG:
* L-Methionine + Thioredoxin disulfide + H2O <=> L-Methionine S-oxide + Thioredoxin (R02025)
* L-Methionine + Thioredoxin disulfide + H2O <=> L-Methionine (R)-S-oxide + Thioredoxin (R07608)

Substrates:
* L-methionine; thioredoxin disulfide; H2O

Products:
* L-methionine (R)-S-oxide; thioredoxin

Pathways:
* Cysteine and methionine metabolism (map00270)
* Metabolic pathways (map01100)

Comment:
* Requires NADPH. Unlike EC 1.8.4.12, peptide-methionine (R)-S-oxide reductase, this enzyme cannot use peptide-bound methionine (R)-S-oxide as a substrate [1]. Differs from EC 1.8.4.13, L-methionine (S)-S-oxide in that L-methionine (S)-S-oxide is not a substrate.

Orthologs:
* L-methionine (R)-S-oxide reductase (msrC, K08968): budding yeast YKG9; E. coli msrC

History:
* EC 1.8.4.14 created 1984 as EC 1.8.4.5, part transferred 2006 to EC 1.8.4.14

References:
* Etienne F et al. A methionine sulfoxide reductase in Escherichia coli that reduces the R enantiomer of methionine sulfoxide. Biochem Biophys Res Commun 300:378-82 (2003) PMID:12504094
